MCUB (Homo sapiens): relations recorded in Comparative Toxicogenomics Database
Pathway Commons computed the links between genes from records about chemicals. Many just mean that two genes share a chemical or a treatment in the cited papers.

MCUB has its expression controlled by NOG [PMID 27188386].
MCUB is affected by 2,3,7,8-tetrachlorodibenzodioxine [PMID 22298810, 22574217]; Enterolactone [PMID 19167446]; S-(1,2-dichlorovinyl)-L-cysteine [PMID 35811015]; all-trans-retinoic acid [PMID 21934132, 23724009]; benzo[a]pyrene [PMID 19770486, 20064835]; bisphenol A [PMID 29275510]; cadmium atom [PMID 35301059]; carbamazepine [PMID 25979313]; cisplatin [PMID 27594783]; copper(II) sulfate [PMID 19549813]; coumestrol [PMID 19167446]; cyclosporin A [PMID 19770486, 20106945, 25562108, 27989131]; dorsomorphin [PMID 27188386]; entinostat [PMID 26272509, 27188386]; lipopolysaccharide [PMID 35811015]; methylmercury chloride [PMID 28001369]; methylparaben [PMID 31745603]; nickel atom [PMID 24768652, 25583101]; panobinostat [PMID 26272509, 27188386]; phenylmercury acetate [PMID 26272509, 27188386]; quercetin [PMID 21632981]; sodium arsenite [PMID 34032870]; sunitinib [PMID 31533062]; thapsigargin [PMID 22378314]; trichostatin A [PMID 24935251, 26272509, 27188386].
MCUB is affected by valproic acid [PMID 23179753, 25979313, 27188386, 29154799]; vorinostat [PMID 27188386].